Slc44a2 (MGI:MGI:1915932)
Organism: Mus musculus
Type: Gene Ontology causal activity model

Annotated activities:
- Slc44a2 has protein binding; input Rabl2; occurs in testis [physical interaction: PMID 23055941]